Reaction: Phosphatidylglycerophosphate + 100 H2O = pgly_BS + 100 phosphate
Not balanced or not checked.
Compounds:
- Phosphatidylglycerophosphate (MNXM740943; seedM:cpd11454), C8H11O13P2*2, charge -3, SMILES [*]C(=O)OC[C@H](COP(=O)([O-])OC[C@@H](O)COP(=O)([O-])[O-])OC([*])=O
- H2O (WATER; mnx:WATER), H2O, charge 0, SMILES [H]O[H]
- pgly_BS (MNXM9010; seedM:cpd11453)
- phosphate (MNXM9; chebi:43474), HO4P, charge -2, SMILES [H]OP(=O)([O-])[O-]

The same reaction in each source database:
- ModelSEED: H2O + 0.01 Phosphatidylglycerophosphate = Phosphate + 0.01 pgly_BS

Names: PGPPH_BS; Phosphatidylglycerophosphate phosphohydrolase; phosphatidylglycerophosphatase
EC numbers: 3.1.3.27 (phosphatidylglycerophosphatase)
Source identifiers: ModelSEED rxn05271
MetaNetX MNXR144555
